Rab11b: innate immunity interactions
Curated in InnateDB. Organism: Mus musculus.

- Eed interacts with Rab11b (physical association). coimmunoprecipitation, stem cell, embryo, PMID 24457600; affinity chromatography technology, PMID 24457600